Organism: Rattus norvegicus
Source: CORUM 5.0

Subunits:
- Cplx1
- Snap25
- Stx3
- Vamp2

Complex: SNARE complex (Cplx1, Snap25, Stx3, Vamp2)